Reaction: diphosphate + AMP + (9Z,12Z)-octadecadienoyl-CoA = ATP + linoleic acid (all cis C18:2) n-6 + CoA
Not balanced or not checked.

The same reaction in each source database:
- ModelSEED: ATP + CoA + linoleic acid (all cis C18:2) n-6 = PPi + AMP + linoleic coenzyme A

Names: Linoleic acid:CoA ligase (AMP-forming); R_LNLCCOAL

Source identifiers: ModelSEED rxn34753
MetaNetX MNXR180700
